Gene list: ORGANIC_SOLUTE_COTRANSPORTERS_AMINO_ACID_PERMEASE_FAMILY
Species: Arabidopsis thaliana
Database: PlantGSEA
Description: Organic Solute Cotransporters ,Amino acid permease family
Collection: other

Genes (23):
- AAP6 (amino acid permease 6)
- AT5G41800 (Transmembrane amino acid transporter family protein)
- ProT3 (proline transporter 3)
- AAP4 (amino acid permease 4)
- AAP2 (amino acid permease 2)
- AAP3 (amino acid permease 3)
- PROT1 (proline transporter 1)
- AT1G48640 (Transmembrane amino acid transporter family protein)
- PROT2 (proline transporter 2)
- LHT7 (LYS/HIS transporter 7)
- AAP1 (amino acid permease 1)
- AAP5 (amino acid permease 5)
- AT3G01760 (Transmembrane amino acid transporter family protein)
- AAP7 (amino acid permease 7)
- AT1G67640 (Transmembrane amino acid transporter family protein)
- AAP8 (amino acid permease 8)
- AT1G61270 (Transmembrane amino acid transporter family protein)
- LHT2 (lysine histidine transporter 2)
- LHT1 (lysine histidine transporter 1)
- AT1G71680 (Transmembrane amino acid transporter family protein)
- AT1G08230 (Transmembrane amino acid transporter family protein)
- AT1G47670 (Transmembrane amino acid transporter family protein)
- AT1G25530 (Transmembrane amino acid transporter family protein)
